Compound: Propazine
KEGG compound C14312
Also called: 2-Chloro-4,6-bis(isopropylamino)-1,3,5-triazine

[Properties]
  Formula: C9H16ClN5
  Exact mass: 229.1094
  Mol weight: 229.7098

[Classification]
  Pesticides > Pesticides > Herbicides > Triazine herbicides

[Cross-references]
  CAS: 139-40-2
  PubChem: 17395312
  ChEBI: 38067
  NIKKAJI: J3.630G
